Pathway: L-tryptophan biosynthesis
Organism: Serratia marcescens

Class: Amino-acid biosynthesis

Sub-pathway: L-tryptophan from chorismate
Step 1 of 5: Anthranilate synthase component 1, gene trpE, UniProt P00897, EC 4.1.3.27
  chorismate + L-glutamine = anthranilate + pyruvate + L-glutamate + H(+) [RHEA:21732]
  Cofactors: Mg(2+)
  Regulation: Feedback inhibited by tryptophan.
Step 1 of 5: Anthranilate synthase component 2, gene trpG, UniProt P00900, EC 4.1.3.27
  chorismate + L-glutamine = anthranilate + pyruvate + L-glutamate + H(+) [RHEA:21732]
Step 2 of 5: Anthranilate phosphoribosyltransferase, gene trpD, UniProt P12321, EC 2.4.2.18
  N-(5-phospho-beta-D-ribosyl)anthranilate + diphosphate = 5-phospho-alpha-D-ribose 1-diphosphate + anthranilate [RHEA:11768]
